Pathway figure: Repurposing of drugs on YAP (Yes-1 associated protein)-TEAD (transcriptional enhanced associate domain) system through cross-talking pathways
Paper: Repurposing of Drugs Targeting YAP-TEAD Functions. Gian Marco Elisi, et al. Cancers (Basel). 2018 Sep;10(9):329. PMC6162436, F3
Possible Homo sapiens genes, matched automatically to the figure's text: IRS1, GRB2, RHO, MST1, AMOTL1, AMOTL2, GSK3B, LATS1, LATS2, AJUBA, CTNNB1, AXL
Possible Mus musculus genes, matched automatically to the figure's text: Grb2, Rho, Mst1, ras, Amotl1, Amotl2, Gsk3b, Lats1, Lats2, Ajuba, Ctnnb1, Axl

Caption: Repurposing of drugs on YAP (Yes-1 associated protein)-TEAD (transcriptional enhanced associate domain) system through cross-talking pathways. Hippo pathway core kinases (in blue) and final effector YAP are modulated by approved drugs through different cross-talking pathways. Dobutamine binds β1-adrenergic receptor and promotes LATS (large tumor suppressor) 1/2 phosphorylation through PKA (protein kinase A) signaling, while melatonin is believed to modulate YAP through pleiotropic mechanisms (GPCRs (G-protein coupled receptors) signaling in red). Statins, as HMG-CoA (3-hydroxy-3-methylglutaryl CoA) reductase inhibitors, impair Rho signaling in orange and modulate actin cytoskeleton, impairing LATS1/2 activation altogether. Tyrosine kinase inhibitors target growth factors signaling in cerulean (PI3K-AKT pathway), green (MAPK (mitogen-activated protein kinase) pathway) and black and purple (MAPK pathway final effectors) according to the proper interested drug. Receptor autophosphorylation inhibitors, such as Gefitinib, Erlotinib, and Pazopanib, hit an ATP-binding site. Instead, Dasatinib is a Src/Bcr-abl dual inhibitor, while Losmapimod and Trametinib target downstream components of MAPK pathway. Dimethylfumarate inhibits GSK3β phosphorylation, preventing APC β-catenin destruction complex formation and undermining oncogenic β-catenin pathway in the process. Metformin, through AMPK phosphorylation and consequent half-time AMOT (Angiomotin) prolongment, promotes phosphorylation-independent YAP cytoplasmic sequestration by AMOT in yellow. Digitoxin, Verteporfin and Flufenamic acid and derivatives modulate YAP/TEAD interaction, as better discussed in paragraphs 3 and 4.
